Pathway: oxidative phosphorylation
Organism: Xenopus laevis (African clawed frog)

Class: Energy metabolism

Member: Cytochrome c oxidase subunit 1, gene mt-co1, UniProt P00398, EC 7.1.1.9
  4 Fe(II)-[cytochrome c] + O2 + 8 H(+)(in) => 4 Fe(III)-[cytochrome c] + 2 H2O + 4 H(+)(out) [RHEA:11436]
  Cofactors: heme, Cu cation
  Location: Mitochondrion inner membrane; Multi-pass membrane protein
  Evidence for the pathway: by similarity
